CASP1 (Homo sapiens): relations recorded in Comparative Toxicogenomics Database
Pathway Commons computed the links between genes from records about chemicals. Many just mean that two genes share a chemical or a treatment in the cited papers.

CASP1 changes the state of IL10 [PMID 17404311]; IL18 [PMID 1574116, 8999548, 9121587, 12752666, 17404311, 17429439 and 1 more]; IL1B [PMID 1574116, 7878046, 8035875, 8999548, 9121587, 10080100 and 8 more].
CASP1 controls expression of IL18 [PMID 16723495].
CASP1 has its expression controlled by APP; AS3MT [PMID 35226250]; ATG7 [PMID 34238121]; CHRNA5 [PMID 35131329]; HOTAIR [PMID 32968928]; IFNG; IGF2BP2 [PMID 35226250]; IL13 [PMID 26091108]; IL32; IL4 [PMID 26091108]; IRF1; JAK1 [PMID 26091108]; MAPK1 [PMID 24885895]; METTL14 [PMID 35226250]; MIR22 [PMID 30927257]; NFE2L2 [PMID 30835941]; NLRP3 [PMID 30796460, 30977640, 32805375, 34238121, 34510229, 35298317]; PRKAA1 [PMID 28964808]; RIPK3 [PMID 34474091]; SCGB1A1 [PMID 33012733]; SIRT1 [PMID 30796460]; TGFB1 [PMID 30165855]; TLR4 [PMID 30977640]; TNF; TXNIP [PMID 23647015].
CASP1 has its expression controlled by XBP1 [PMID 30796460].
CASP1 has its state changed by A1CF [PMID 18403674, 18604214, 23263486]; ABCC1 [PMID 12018890, 23052202]; ABCC2 [PMID 28814068, 29681089, 30878009, 31313453, 31836503, 33159583 and 2 more]; ABCC4 [PMID 15454390, 18403674, 18604214]; ADRB2 [PMID 8102213, 17292646, 26901245]; AGL [PMID 24700805, 27783111, 35607288, 35961541]; AGT [PMID 12869368, 26901245]; AGTR1 [PMID 26599707, 28814068, 30878009, 31313453, 31836503, 33159583 and 2 more]; AHR [PMID 8738555, 27783111, 35607288, 35961541]; ALAD [PMID 25963508, 36858639]; ALDH16A1 [PMID 18403674, 18604214, 21983786]; APP [PMID 28814068, 30878009, 31313453, 31836503, 33159583, 33971107 and 2 more]; AQP9 [PMID 15336539, 16968895, 19100828, 23563754, 25953102]; ATXN2 [PMID 18403674, 18604214, 23263486]; B3GNT4 [PMID 18403674, 18604214, 23263486]; BAZ1B [PMID 18403674, 18604214, 23263486]; BICD1 [PMID 28814068, 30878009, 31313453, 31836503, 31846791, 33159583 and 2 more]; CAT [PMID 28814068, 30477822, 30878009, 31313453, 31836503, 33159583 and 2 more]; CDH13 [PMID 28814068, 30476760, 30878009, 31313453, 31836503, 33159583 and 2 more]; CES2 [PMID 11716702, 12171891, 15592324, 16203781, 16271446, 26431797]; CSF3 [PMID 22940758]; CXCL8 [PMID 28238931, 30726812]; CYP1A1 [PMID 15720144, 28814068, 29627601, 29681089, 30878009, 31313453 and 5 more]; CYP1A2 [PMID 28814068, 29681089, 30878009, 31313453, 31836503, 33159583 and 2 more]; CYP1B1 [PMID 15720144, 15958554, 35297523].
CASP1 has its state changed by CYP2A6 [PMID 11376561, 15162350, 18212800]; CYP2B6 [PMID 28814068, 29681089, 30878009, 31313453, 31836503, 33159583 and 2 more]; CYP2C19 [PMID 28814068, 29681089, 30205151, 30500380, 30878009, 31313453 and 4 more]; CYP2D6 [PMID 21402134, 28814068, 29681089, 30878009, 31313453, 31836503 and 4 more]; CYP2E1 [PMID 15051535, 36646296]; CYP3A4 [PMID 21402134, 30205151, 30500380, 36646296]; CYP3A5 [PMID 21402134, 36646296]; DEK [PMID 27783111, 28558019, 30237538, 35607288, 35961541]; ELAVL1 [PMID 32968928]; ESR1 [PMID 27783111, 31520823, 35607288, 35961541]; FAM66C [PMID 27783111, 34418280, 35607288, 35961541]; FGF21 [PMID 15902306, 27783111, 35607288, 35961541]; FLOT1 [PMID 18604214, 22669515]; FLOT2 [PMID 18604214, 22669515]; G3BP1 [PMID 27783111, 35607288, 35945655, 35961541]; GCLC [PMID 18556457, 26809137, 30796460, 35650140]; GEMIN4 [PMID 28814068, 30878009, 31313453, 31836503, 33159583, 34147136 and 1 more]; GRB14 [PMID 27281273, 28814068, 30878009, 31313453, 31836503, 33159583 and 2 more]; GSTP1 [PMID 22228263, 24117884, 28814068, 30477822, 30878009, 31313453 and 4 more]; GSTT1 [PMID 18403674, 18604214, 23747713]; HFE [PMID 25963508, 36858639]; HLF [PMID 18403674, 18604214, 23263486]; HNF1B [PMID 27783111, 32623698, 35607288, 35961541]; HNF4G [PMID 18403674, 18604214, 23263486]; HOTAIR [PMID 32968928].
CASP1 has its state changed by HSPA1A [PMID 30726812, 31730894]; IFNA1 [PMID 15162350, 16568373]; IFNA13 [PMID 15162350, 16568373]; IFNG [PMID 15162350, 16568373]; IGF1 [PMID 27783111, 29330302, 30726812, 35607288, 35961541]; IGF1R [PMID 18403674, 18604214, 23263486]; IL1F10 [PMID 28814068, 30878009, 31313453, 31836503, 31846791, 33159583 and 2 more]; IL1RN [PMID 28814068, 30878009, 31313453, 31836503, 31846791, 33159583 and 2 more]; IL6 [PMID 25133672, 26911440, 28814068, 30878009, 31313453, 31836503 and 3 more]; INHBB [PMID 18403674, 18604214, 23263486]; INS [PMID 3511099, 7956951, 8725009, 8895337, 9589670, 11162573 and 22 more]; KCND2 [PMID 27783111, 34418280, 35607288, 35961541]; KCNQ1 [PMID 27281273, 28814068, 30878009, 31313453, 31836503, 33159583 and 2 more]; LPL [PMID 20628023, 27783111, 35607288, 35961541]; MAF [PMID 18403674, 18604214, 23263486]; MIR149 [PMID 28814068, 30878009, 31313453, 31836503, 33159583, 34147136 and 2 more]; MIR200C [PMID 35607288]; MIR23B [PMID 27783111, 34418280, 35607288, 35961541]; MIR326 [PMID 32968928]; MPO [PMID 1666626, 26262998, 30205151, 36646296]; NAT2 [PMID 27783111, 28814068, 29681089, 30878009, 31313453, 31836503 and 5 more]; NFAT5 [PMID 18403674, 18604214, 23263486]; NFE2L2 [PMID 30835941, 36858639]; NGB [PMID 19154338, 26901245]; NLRP3 [PMID 18403674, 26809137, 26901245, 30205151, 30796460, 35190838].
CASP1 has its state changed by NOTCH1 [PMID 33159583]; NR0B2 [PMID 22062806, 27783111, 35607288, 35961541]; NR1I2 [PMID 24204015, 26616219, 27783111, 35607288, 35961541]; NUPR1 [PMID 16822955, 27783111, 35607288, 35961541]; PKM [PMID 22574221, 27783111, 35607288, 35961541]; PON1 [PMID 18403674, 18604214, 23747713]; PON2 [PMID 16185677, 27783111, 35607288, 35961541]; PPARA [PMID 20404010, 27783111, 35607288, 35961541]; PPARG [PMID 27783111, 32623698, 35607288, 35961541]; PRKAA2 [PMID 28814068, 29753072, 30878009, 31313453, 31836503, 33159583 and 2 more]; PRKAG2 [PMID 18403674, 18604214, 23263486]; PSEN1 [PMID 28814068, 30878009, 31313453, 31836503, 33159583, 33971107 and 2 more]; PTPRD [PMID 27281273, 28814068, 30878009, 31313453, 31836503, 33159583 and 2 more]; RBP4 [PMID 27783111, 31228551, 35607288, 35961541]; RETN [PMID 14671216, 27783111, 35607288, 35961541]; RNASEL [PMID 24651439, 27783111, 35607288, 35961541]; SFMBT1 [PMID 18403674, 18604214, 23263486]; SGK2 [PMID 24204015, 27783111, 35607288, 35961541]; SIRT1 [PMID 30796460]; SLC19A3 [PMID 26528626, 32968928]; SLC22A1 [PMID 9260930, 11388889, 12110607, 16141367, 16142924, 19239227 and 6 more]; SLC22A11 [PMID 20639259, 22322153]; SLC22A12 [PMID 14694169, 18403674, 18604214, 20639259, 21272127, 21449597 and 2 more]; SLC22A2 [PMID 9260930, 12110607, 16141367, 17220237, 19740083, 20924140 and 3 more]; SLC22A23 [PMID 28597291, 32968928].
CASP1 has its state changed by SLC22A3 [PMID 9830022, 10966924, 12110607, 12411423, 16141367, 20562519 and 4 more]; SLC22A6 [PMID 12472777, 18403674, 18604214]; SLC29A4 [PMID 20858707, 32968928]; SLC2A1 [PMID 17064664, 21265952, 23615963, 27783111, 35607288, 35961541]; SLC2A9 [PMID 18327256, 18327257, 18403674, 18604214, 22132990]; SLC30A7 [PMID 35607288]; SLC39A8 [PMID 18556457, 26809137, 30796460, 35650140]; SLC47A1 [PMID 22419765, 32968928]; SLC47A2 [PMID 22419765, 32968928]; SLC5A1 [PMID 23927891, 27783111, 35607288, 35961541]; SLC6A2 [PMID 24841869, 29908239, 32968928]; SLC6A3 [PMID 17250655, 24841869, 29908239, 32968928]; SLC8A1 [PMID 10329968, 31943712]; SLCO1B1 [PMID 28814068, 29681089, 30878009, 31313453, 31836503, 33159583 and 2 more]; SLCO1B3 [PMID 28814068, 29681089, 30878009, 31313453, 31836503, 33159583 and 2 more]; SMOX [PMID 23707493, 30205151]; SNCA [PMID 19032594, 32968928]; SOD2 [PMID 19917352, 26901245, 28814068, 30477822, 30878009, 31313453 and 4 more]; SP1 [PMID 18556457, 26809137, 30796460, 35650140]; STC1 [PMID 18403674, 18604214, 23263486]; TAB2 [PMID 28814068, 30878009, 31313453, 31836503, 33159583, 34147136 and 1 more]; TGFB1 [PMID 35961541]; TMEM171 [PMID 18403674, 18604214, 23263486]; TNF [PMID 7956951, 20943792, 27783111, 35607288, 35961541]; TNFSF10 [PMID 11750847, 15162350].
CASP1 has its state changed by TRIM46 [PMID 18403674, 18604214, 23263486]; TRPV1 [PMID 26599707, 28814068, 30878009, 31313453, 31836503, 33159583 and 2 more]; UBE2E2 [PMID 27281273, 28814068, 30878009, 31313453, 31836503, 33159583 and 2 more]; UBE2Q2 [PMID 18403674, 18604214, 23263486]; UOX [PMID 16313266, 18403674, 18604214]; VDR [PMID 25963508, 36858639]; VEGFA [PMID 18403674, 18604214, 23263486]; VPS26A [PMID 27281273, 28814068, 30878009, 31313453, 31836503, 33159583 and 2 more]; XBP1 [PMID 30796460]; XDH [PMID 9091892, 18403674, 18604214, 19158351, 22036979]; XPC [PMID 26655675, 28814068, 30878009, 31313453, 31836503, 33159583 and 2 more]; YWHAZ [PMID 27783111, 35607288, 35945655, 35961541].
CASP1 is affected by (-)-demecolcine [PMID 23649840]; (-)-epigallocatechin 3-gallate [PMID 22079256, 35439536]; (20S)-ginsenoside Rg3 [PMID 34423507]; (S)-ropivacaine [PMID 36858639]; 1,4-phenylenediamine [PMID 31276767]; 1-chloro-2,4-dinitrobenzene [PMID 30842373, 31276767]; 17beta-estradiol [PMID 20106945, 23373633, 30165855]; 2,2',4,4'-Tetrabromodiphenyl ether [PMID 27589474, 31675489]; 2,3,7,8-tetrachlorodibenzodioxine [PMID 11007951, 12167310, 15310856, 15972635, 19520675, 19684285 and 3 more]; 2,4,6-tribromophenol [PMID 31675489]; 2,4-dibromophenyl 2,4,6-tribromophenyl ether [PMID 31675489]; 2-palmitoylglycerol [PMID 37199045]; 3,3',5,5'-tetrabromobisphenol A [PMID 31675489]; 3-methyladenine [PMID 30205151, 30237538, 33217525, 34238121]; 4,4'-sulfonyldiphenol [PMID 33312107]; 4-phenylbutyric acid [PMID 35297523, 36646296]; 5-fluorouracil [PMID 15162350]; 7,9-dihydro-1H-purine-2,6,8(3H)-trione [PMID 18403674, 18604214, 29960001, 30842373]; AM-251 [PMID 34269108]; ATP [PMID 18604214, 19130485, 23430110, 24149798, 25448682, 26431797 and 9 more]; Ac-Tyr-Val-Ala-Asp-chloromethylketone [PMID 33132241, 33271325, 34935985]; Arsenic [PMID 32525701]; Arsenic Trioxide [PMID 9734658, 9801394, 24345465, 35226250]; BKM120 [PMID 36139627]; Belnacasan [PMID 30205151].
CASP1 is affected by CCCP [PMID 33524445]; CGP 52608 [PMID 28238834]; CH-223191 [PMID 36646296]; Calcimycin [PMID 21515303, 22322153, 23535185]; Delta(9)-tetrahydrocannabinol [PMID 31383729]; Erionite [PMID 23937860]; Fraxinellone [PMID 25448682]; Fusaric acid [PMID 30582969]; GW 9662 [PMID 34269108]; Glucose [PMID 23647015, 27783111, 29031534, 34212273, 35607288, 35961541 and 2 more]; Glyphosate [PMID 31874349]; Gold [PMID 28433809]; LY294002 [PMID 30726812]; N(alpha)-methyl-L-tryptophan [PMID 31054353]; N,N,N',N'-tetrakis(2-pyridylmethyl)ethylenediamine [PMID 17622302]; N-acetyl-L-cysteine [PMID 23940760, 24885895, 26079697, 26435000, 26809137, 26901245 and 14 more]; N-methyl-4-phenylpyridinium [PMID 32968928, 34481870]; Nicotine [PMID 16927020, 35131329]; Nonidet P-40 [PMID 26552463]; Nonylphenol [PMID 35998786]; Resveratrol [PMID 23452621, 23557933, 24149798, 25888808, 31943712]; SB 203580 [PMID 28004443]; Silver [PMID 22342292]; Vincristine [PMID 23649840]; Y-27632 [PMID 24760326].
CASP1 is affected by acrolein [PMID 30205151, 32699268, 34238121, 36055550]; aflatoxin B1 [PMID 20106945, 22100608, 27153756, 35063475]; all-trans-retinoic acid [PMID 15894607, 16085646, 23830798, 33167477]; allopurinol [PMID 23647015]; alpha-pinene [PMID 32699268]; aluminium hydroxide [PMID 22075093]; anthra[1,9-cd]pyrazol-6(2H)-one [PMID 28004443]; antimycin A [PMID 30582969]; apigenin [PMID 29960001]; apocynin [PMID 26079697, 26901245]; atrazine [PMID 18585445]; aucubin [PMID 35961541]; benzo[a]pyrene [PMID 27901495, 30726812]; benzo[a]pyrene diol epoxide I [PMID 35297523]; beta-naphthoflavone [PMID 19737606]; bis(2-chloroethyl) sulfide [PMID 33491125]; bisphenol A [PMID 25181051, 27685785, 29275510, 31551929, 31675489, 33312107 and 2 more]; bisphenol F [PMID 33312107, 33916708]; bleomycin A5 [PMID 21040473]; cadmium atom [PMID 33559965, 33592257, 34416349, 34510229, 37300869]; cadmium dichloride [PMID 26809137, 30796460, 35650140]; cadmium selenide [PMID 22342292]; calcitriol [PMID 16002434, 26091108]; cannabidiol [PMID 27932991, 33955754, 34269108]; chlorpyrifos [PMID 26435000, 27737797, 29156651, 30835941].
CASP1 is affected by chrysin [PMID 21515303]; cimetidine [PMID 16723495]; cinnamaldehyde [PMID 19000754]; cisplatin [PMID 25308879, 26546572, 27392435, 30842369, 34423507]; clozapine [PMID 34935985]; cobalt atom [PMID 32805375]; cobalt dichloride [PMID 20974702]; copper(II) sulfate [PMID 19549813]; crocidolite asbestos [PMID 18403674, 23937860, 24760326, 24885895, 25351596]; curcumin [PMID 16101141, 23452621]; cycloheximide [PMID 11007951, 26901245]; cyclophosphamide [PMID 17403535]; cyclosporin A [PMID 20106945, 22147139, 27989131]; decabromodiphenyl ether [PMID 31675489]; dexamethasone [PMID 11397893]; dexmedetomidine [PMID 36858639]; dibenziodolium [PMID 23940760]; dibutyl phthalate [PMID 26586371]; dicrotophos [PMID 28302478]; dimethylarsinous acid [PMID 20886546]; dioxygen [PMID 23452621]; doxorubicin [PMID 16001973, 24885895, 26873546, 35764897]; ethanol [PMID 26079697, 28964808, 34474091, 35526736]; ethyl methanesulfonate [PMID 23649840]; flame retardant [PMID 26808241].
CASP1 is affected by fluvastatin [PMID 16996129]; formaldehyde [PMID 23649840]; fullerene [PMID 22342292]; fulvestrant [PMID 35439536]; galangin [PMID 23535185]; gefitinib [PMID 33132241]; genistein [PMID 23452621]; genkwanin [PMID 34481870]; hydrogen peroxide [PMID 33955754]; hydroquinone [PMID 36646296]; hydroxysafflor yellow A [PMID 37001609]; icariin [PMID 35532261]; imatinib methanesulfonate [PMID 35190838]; imiquimod [PMID 31383729]; irinotecan [PMID 26431797]; iron molecular entity [PMID 28483490]; isoprenaline [PMID 24286936]; kaempferol [PMID 28711657]; leflunomide [PMID 26091108]; lipopolysaccharide [PMID 10975854, 18604214, 19130485, 22147977, 23107598, 23430110 and 34 more]; loganin [PMID 37473909]; luteolin [PMID 34217685]; magnesium dihydroxide [PMID 22075093]; melatonin [PMID 25903262]; metformin [PMID 29309887].
CASP1 is affected by methyl methanesulfonate [PMID 23649840]; mono(2-ethylhexyl) phthalate [PMID 33159713, 37286014, 37692514]; nickel atom [PMID 23195993, 24768652, 25583101, 31943712, 36504304]; nickel dichloride [PMID 24158569]; niclosamide [PMID 33524445]; nigericin [PMID 23430110]; nitroglycerin [PMID 12105852]; octanoic acid [PMID 30842373]; ozone [PMID 32699268]; paclitaxel [PMID 29309887, 31993881]; paracetamol [PMID 21420995, 29067470, 33387578]; paraquat [PMID 18836921, 25338942, 35182771]; patulin [PMID 33217525]; perfluorooctane-1-sulfonic acid; perfluorooctanoic acid [PMID 22322153]; phenobarbital [PMID 19159669]; phorbol 13-acetate 12-myristate [PMID 21515303, 22322153, 23430110, 23535185, 24158569, 26091108]; poly(ethylene imine) [PMID 28433809]; polychlorobiphenyl [PMID 21334430]; potassium atom [PMID 26901245]; potassium chromate [PMID 22079256]; propylparaben [PMID 24481588]; pterostilbene [PMID 34474091]; puerarin [PMID 35331853]; pyrethrins [PMID 35321623].
CASP1 is affected by pyrrolidine dithiocarbamate [PMID 35190838]; quercetin [PMID 15309432, 19729006, 23647015, 34791735]; rimonabant [PMID 27932991]; ritonavir [PMID 10551732]; rotenone [PMID 30582969, 30927257]; salicylic acid [PMID 30842373]; sanguinarine [PMID 24345465]; silibinin [PMID 25903262]; silicon dioxide [PMID 18604214, 21602193, 25351596, 25895662, 33012733, 34766707 and 1 more]; sirolimus [PMID 30205151]; sorafenib [PMID 33271325]; sotorasib [PMID 36139627]; staurosporine [PMID 14642398, 16927020]; succimer [PMID 26378955]; taurine [PMID 30237538]; temozolomide [PMID 31758290]; terpene [PMID 24073415]; testosterone [PMID 33359661]; tetrachloro-1,4-benzoquinone [PMID 26901245, 30378427]; thapsigargin [PMID 30796460]; thymoquinone [PMID 31935363]; titanium dioxide [PMID 30320338]; trametinib [PMID 36139627]; ubiquinone-0 [PMID 36847822]; urethane [PMID 28818685].
CASP1 is affected by valproic acid [PMID 29154799]; vanadyl sulfate [PMID 30407648]; volatile organic compound [PMID 32699268]; zinc protoporphyrin [PMID 36858639]; zinc pyrithione [PMID 21424779]; zoledronic acid [PMID 16996129, 19036117, 24714768].
CASP1 is in a complex with NLRP12; NLRP3 [PMID 10567338, 14681455, 15030775, 20007570, 20303873, 22258606 and 7 more]; PYCARD [PMID 10567338, 12191486, 14681455, 15030775, 16037825, 17349957 and 22 more]; RORA.